Relations of Homo sapiens LYSMD2 in Comparative Toxicogenomics Database, through Pathway Commons
Gene-to-gene relations here were derived automatically, often by joining two papers through a shared chemical. They need not mean that one gene acts on the other.

LYSMD2 has its expression controlled by NOG [PMID 27188386].
LYSMD2 is affected by 17beta-estradiol [PMID 31614463, 32145629]; 2,3,7,8-tetrachlorodibenzodioxine [PMID 20106945]; Arsenic [PMID 25304211]; CGP 52608 [PMID 28238834]; CH-223191 [PMID 28655636]; FR900359 [PMID 37730182]; N(alpha)-methyl-L-tryptophan [PMID 31054353]; S-(1,2-dichlorovinyl)-L-cysteine [PMID 35811015]; aflatoxin B1 [PMID 21641981, 27153756]; all-trans-retinoic acid [PMID 23724009]; benzo[a]pyrene [PMID 21632981, 22228805, 22610609, 27901495, 32417428]; bisphenol A [PMID 31601247]; cadmium dichloride [PMID 21457566]; cisplatin [PMID 27392435]; clothianidin [PMID 31626844]; coumarin [PMID 35688186]; cyclosporin A [PMID 20106945, 21632981, 27989131]; dorsomorphin [PMID 27188386]; glycidyl methacrylate [PMID 36641056]; lead(0) [PMID 28903495]; nickel atom [PMID 24768652, 25583101]; panobinostat [PMID 26272509, 27188386]; quercetin [PMID 21632981]; sulforaphane [PMID 31838189]; sunitinib [PMID 31533062].
LYSMD2 is affected by temozolomide [PMID 31758290]; valproic acid [PMID 23179753, 24383497, 26272509, 27188386, 28001369]; vorinostat [PMID 26272509, 27188386].
LYSMD2 is in a complex with RORA.